Organism: Bacillus subtilis 168
Source: SubtiWiki

Genes in order:
1. recU (BSU_22310): Holliday junction resolvase
2. ponA (BSU_22320): penicillin-binding protein 1A/1B, member of the divisome

Sigma factor: sigA, sigM

Operon: recU to ponA operon
